DVU0057 - Desulfovibrionales
Desulfovibrionales, RegPrecise 3

Regulator family: TetR
Regulator type: Transcription factor
Genomes: Desulfovibrio vulgaris Hildenborough (7 genes); Desulfovibrio vulgaris str. Miyazaki F (5 genes); Desulfovibrio salexigens DSM 2638 (3 genes)
Most common sites: GTTTCAAACAAGGGTTGAAAC, GGTTCAAACAATGATTGAATT, GCTTCAAACAGTGTTTTAATT

Regulated gene orthologs, most conserved first:
- acrA (efflux transporter, RND family, MFP subunit): 2 of 3 genomes (DVU0060, DvMF_2164)
- acrB (RND efflux system, inner membrane transporter CmeB): 2 of 3 genomes (DVU0061, DvMF_2163)
- oprM (RND efflux system, outer membrane lipoprotein, NodT family): 2 of 3 genomes (DVU0062, DvMF_2162)
